TLR induction of inflammation by parasitic infection
Toll-like receptor activation by helminths or helminth products to alleviate inflammatory bowel disease. ShuMin Sun, et al. Parasit Vectors. 2011;4:186-186. PMC3199248, Figure 1

TLR induction of inflammation by parasitic infection. MyD88, TLRs and toll/IL-1 receptor domain-containing adaptor protein inducing interferon (TRIF) signal transduction is activated by helminth infection, which results in the activation of NF-κB, IRF7 and IRF3 for the induction of type I interferons (TRIF-dependent pathway). Activation of NF-κB is required for the induction of inflammatory cytokines.

Candidate Homo sapiens genes, from OCR of the figure and alias matching: MYD88, IRF3, IRF7
